A drug

## Properties
* Component: Bupleurum root, Pinellia tuber, Scutellaria root, Ginseng, Jujube, Cyperus rhizome, Perilla herb, Glycyrrhiza, Citrus unshiu peel, Ginger

## Efficacy
* Sedative

Name of this drug: Saisoin
KEGG drug D10041

## Classification
* Risk category of Japanese OTC drugs > Second-class OTC drugs > TCM formulas > Sisoin
* Traditional Chinese Medicine in Japan > Formulas > Formulas for clearing heat > Formulas for clearing heat
* Traditional Chinese Medicine in Japan > Formulas > Formulas for Qi > Formulas for regulating Qi

## Cross-references
* PubChem: 135626761
